A KEGG ortholog group

Functional classification:
KEGG Orthology (KO) > Brite Hierarchies > Protein families: metabolism > Peptidases and inhibitors
KEGG Orthology (KO) > Brite Hierarchies > Protein families: genetic information processing > Ubiquitin system
Enzymes > 3. Hydrolases > 3.4  Acting on peptide bonds (peptidases) > 3.4.19  Omega peptidases > 3.4.19.12  ubiquitinyl hydrolase 1
Peptidases and inhibitors > Cysteine peptidases > Family C19: ubiquitin-specific protease family
Ubiquitin system > Deubiquitinating enzyme (DUB) > Ubiquitin-specific proteases (UBPs) > UBP/USP

Name of this ortholog: ubiquitin carboxyl-terminal hydrolase 7/11
KEGG ortholog K11871
Symbol: UBP7_11
EC: 3.4.19.12

Genes in model organisms:
Saccharomyces cerevisiae (budding yeast): UBP7, UBP11

Cross-references:
GO: 0004843

References:
Ren J et al. Hse1, a component of the yeast Hrs-STAM ubiquitin-sorting complex, associates with ubiquitin peptidases and a ligase to control sorting efficiency into multivesicular bodies. Mol Biol Cell 18:324-35 (2007) doi:10.1091/mbc.E06-06-0557
